gmppb (ZFIN:ZDB-GENE-040801-234)
GO-CAM causal activity model. Organism: Danio rerio.

Annotated activities:
- gmppb acts causally upstream of or within muscle cell development [PMID 23768512]
- gmppb acts causally upstream of or within glycoprotein biosynthetic process [PMID 23768512]
Other statements:
- gmppb has no recorded location [GO_REF:0000015]